Curated chemical-gene interactions, Comparative Toxicogenomics Database
Organism: Rattus norvegicus

Effects on cell and tissue processes:
- the compound inhibits the reaction [4-Aminopyridine results in increased activation of protein kinase C activity], in Hippocampus, Synaptosomes (PMID 31264847)
- the compound inhibits the reaction [Glutamic Acid results in increased excitatory postsynaptic potential], in Hippocampus (PMID 31264847)
- the compound inhibits the reaction [4-Aminopyridine results in increased positive regulation of cytosolic calcium ion concentration], in Hippocampus, Synaptosomes (PMID 31264847)
- the compound inhibits the reaction [4-Aminopyridine results in increased positive regulation of glutamate secretion, neurotransmission], in Hippocampus, Synaptosomes (PMID 31264847)
- the compound inhibits the reaction [benzyloxyaspartate promotes the reaction [4-Aminopyridine results in increased positive regulation of glutamate secretion, neurotransmission]], in Hippocampus, Synaptosomes (PMID 31264847)
- the compound promotes the reaction [2-(2-amino-3-methoxyphenyl)-4H-1-benzopyran-4-one inhibits the reaction [4-Aminopyridine results in increased positive regulation of glutamate secretion, neurotransmission]], in Hippocampus, Synaptosomes (PMID 31264847)
- the compound promotes the reaction [CGP 37157 inhibits the reaction [4-Aminopyridine results in increased positive regulation of glutamate secretion, neurotransmission]], in Hippocampus, Synaptosomes (PMID 31264847)
- the compound promotes the reaction [Dantrolene inhibits the reaction [4-Aminopyridine results in increased positive regulation of glutamate secretion, neurotransmission]], in Hippocampus, Synaptosomes (PMID 31264847)
- the compound promotes the reaction [N-(2-(4-bromocinnamylamino)ethyl)-5-isoquinolinesulfonamide inhibits the reaction [4-Aminopyridine results in increased positive regulation of glutamate secretion, neurotransmission]], in Hippocampus, Synaptosomes (PMID 31264847)
- the compound promotes the reaction [omega-Agatoxin IVA inhibits the reaction [4-Aminopyridine results in increased positive regulation of glutamate secretion, neurotransmission]], in Hippocampus, Synaptosomes (PMID 31264847)
- the compound promotes the reaction [omega-Conotoxin GVIA inhibits the reaction [4-Aminopyridine results in increased positive regulation of glutamate secretion, neurotransmission]], in Hippocampus, Synaptosomes (PMID 31264847)

Compound: cycloheterophyllin (MeSH C107099)
